Ergothioneine <=> Hercynine
KEGG reaction R04878

## Equation
Ergothioneine <=> Hercynine

## Compounds
  Ergothioneine (C05570, C9H16N3O2S)
  Hercynine (C05575, C9H16N3O2)

## Substrate-product pairs
  Ergothioneine / Hercynine (RC01971)

## Comment
  incomplete reaction
